Relations of Homo sapiens OSCAR in Comparative Toxicogenomics Database, through Pathway Commons
Pathway Commons computed the links between genes from records about chemicals. Many just mean that two genes share a chemical or a treatment in the cited papers.

OSCAR has its expression controlled by CSF1 [PMID 21127049]; PPARA [PMID 19710929]; TGFB1 [PMID 30165855]; TNFSF11.
OSCAR is affected by 1,1,1-Trichloro-2-(o-chlorophenyl)-2-(p-chlorophenyl)ethane [PMID 18204070]; 17beta-estradiol [PMID 30165855]; Arsenic Trioxide [PMID 19128835]; CGP 52608 [PMID 28238834]; Copper [PMID 20971185]; Diallyl sulfide [PMID 36758788]; all-trans-retinoic acid [PMID 33167477]; benzo[a]pyrene [PMID 27901495, 30157460, 32234424]; bisphenol A [PMID 30903817]; butanal [PMID 26079696]; cisplatin [PMID 27594783]; copper(II) sulfate [PMID 19549813]; cyclosporin A [PMID 25562108]; diallyl disulfide [PMID 36758788]; folic acid [PMID 21867686]; formaldehyde [PMID 28937961]; lipopolysaccharide [PMID 21127049]; methylarsonous acid [PMID 18448484]; nickel atom [PMID 24768652, 25583101]; niclosamide [PMID 26792726]; ozone [PMID 35430440]; perfluorooctanoic acid [PMID 36326898]; pirinixic acid [PMID 19710929]; propanal [PMID 26079696]; rotenone [PMID 19900598].
OSCAR is affected by silicon dioxide [PMID 23806026]; sodium arsenite [PMID 18448484]; tris(2-butoxyethyl) phosphate [PMID 29024780]; valproic acid [PMID 29154799].
OSCAR is in a complex with RORA.